Pax4 (MGI:MGI:97488)
Organism: Mus musculus
Type: Gene Ontology causal activity model

Annotated activities:
- Pax4 has DNA binding [direct assay: PMID 10567552]
- Pax4 has DNA-binding transcription factor activity [author statement supported by traceable reference: PMID 10197584]
- Pax4 acts causally upstream of or within animal organ morphogenesis [author statement supported by traceable reference: PMID 10197584]
- Pax4 acts causally upstream of or within negative regulation of transcription by RNA polymerase II [direct assay: PMID 10567552]
- Pax4 acts causally upstream of or within positive regulation of cell differentiation [mutant phenotype: PMID 14729487]
- Pax4 acts causally upstream of or within regulation of DNA-templated transcription [author statement supported by traceable reference: PMID 10197584]
- Pax4 acts causally upstream of or within regulation of cell differentiation [mutant phenotype: PMID 14970313]
Other statements:
- Pax4 (part of transcription regulator complex) [author statement supported by traceable reference: PMID 10197584]